Haecon_GEMv05: genome-scale metabolic model of Haemonchus contortus

The model has 10495 reactions, 7734 metabolites and 1219 genes. Metabolites by compartment: cytosol 3092, extracellular 1660, mitochondria 864, endoplasmic reticulum 807, peroxisome 465, lysosome 419, Golgi apparatus 266, nucleus 159, inner mitochondria 2.

Subsystems (reactions, genes):
- Transport reactions: 3575, 234
- Exchange/demand reactions: 1658, 0
- Drug metabolism: 531, 30
- Fatty acid oxidation: 339, 34
- Peptide metabolism: 242, 0
- Formation and hydrolysis of cholesterol esters: 179, 4
- Bile acid biosynthesis: 141, 44
- Leukotriene metabolism: 137, 79
- Isolated: 115, 156
- Xenobiotics metabolism: 106, 21
- Nucleotide metabolism: 102, 75
- Phenylalanine, tyrosine and tryptophan biosynthesis: 102, 56
- Purine metabolism: 96, 53
- N-glycan metabolism: 88, 46
- Keratan sulfate degradation: 76, 9
- Retinol metabolism: 74, 51
- Inositol phosphate metabolism: 71, 37
- Fatty acid biosynthesis: 70, 17
- Glycerolipid metabolism: 70, 22
- Pyrimidine metabolism: 68, 42
- Glycerophospholipid metabolism: 68, 40
- Fatty acid activation (cytosolic): 67, 5
- Arachidonic acid metabolism: 64, 40
- Acyl-CoA hydrolysis: 63, 4
- Carnitine shuttle (mitochondrial): 59, 2
- Sphingolipid metabolism: 59, 47
- Carnitine shuttle (cytosolic): 57, 1
- Beta oxidation of even-chain fatty acids (mitochondrial): 57, 11
- Estrogen metabolism: 57, 22
- Arginine and proline metabolism: 56, 31
- Fatty acid activation (endoplasmic reticular): 55, 4
- Prostaglandin biosynthesis: 53, 17
- Miscellaneous: 53, 42
- Omega-3 fatty acid metabolism: 52, 19
- Omega-6 fatty acid metabolism: 52, 22
- Valine, leucine, and isoleucine metabolism: 47, 44
- Pool reactions: 46, 2
- Glycine, serine and threonine metabolism: 42, 32
- Eicosanoid metabolism: 41, 18
- Vitamin E metabolism: 39, 26
- Lysine metabolism: 38, 26
- Beta oxidation of even-chain fatty acids (peroxisomal): 38, 4
- Steroid metabolism: 38, 26
- Keratan sulfate biosynthesis: 38, 4
- Tyrosine metabolism: 37, 21
- Chondroitin sulfate degradation: 37, 5
- Folate metabolism: 37, 7
- Beta oxidation of odd-chain fatty acids (mitochondrial): 35, 10
- Protein degradation: 34, 10
- Fatty acid biosynthesis (unsaturated): 32, 9
- Cholesterol metabolism: 31, 12
- Bile acid recycling: 31, 6
- Fatty acid biosynthesis (even-chain): 30, 3
- Cysteine and methionine metabolism: 29, 20
- Tricarboxylic acid cycle and glyoxylate/dicarboxylate metabolism: 29, 40
- Fatty acid biosynthesis (odd-chain): 29, 1
- Linoleate metabolism: 29, 14
- Beta oxidation of unsaturated fatty acids (n-9) (peroxisomal): 29, 4
- Glycolysis / Gluconeogenesis: 28, 42
- Pyruvate metabolism: 28, 30
- Vitamin D metabolism: 27, 9
- Chondroitin / heparan sulfate biosynthesis: 26, 14
- Biopterin metabolism: 26, 6
- Propanoate metabolism: 25, 28
- Alanine, aspartate and glutamate metabolism: 24, 20
- Nicotinate and nicotinamide metabolism: 24, 18
- Amino sugar and nucleotide sugar metabolism: 23, 15
- Beta oxidation of unsaturated fatty acids (n-9) (mitochondrial): 21, 9
- Fructose and mannose metabolism: 20, 20
- Aminoacyl-tRNA biosynthesis: 20, 20
- Fatty acid elongation (even-chain): 20, 9
- Glycosylphosphatidylinositol (GPI)-anchor biosynthesis: 20, 15
- Pentose phosphate pathway: 19, 11
- Metabolism of other amino acids: 19, 13
- Acylglycerides metabolism: 19, 19
- Beta oxidation of di-unsaturated fatty acids (n-6) (mitochondrial): 18, 10
- Beta oxidation of poly-unsaturated fatty acids (mitochondrial): 18, 6
- Artificial reactions: 18, 0
- Galactose metabolism: 17, 20
- Beta oxidation of unsaturated fatty acids (n-7) (mitochondrial): 17, 9
- Pantothenate and CoA metabolism: 17, 6
- Terpenoid backbone biosynthesis: 16, 13
- Glycosphingolipid metabolism: 16, 35
- Porphyrin metabolism: 16, 7
- Tryptophan metabolism: 15, 16
- Glutathione metabolism: 15, 14
- Protein assembly: 15, 7
- Histidine metabolism: 14, 24
- Beta oxidation of di-unsaturated fatty acids (n-6) (peroxisomal): 14, 4
- Ascorbate and aldarate metabolism: 14, 10
- Pentose and glucuronate interconversions: 13, 9
- Beta oxidation of phytanic acid (peroxisomal): 13, 6
- Beta oxidation of branched-chain fatty acids (mitochondrial): 13, 8
- Phosphatidylinositol phosphate metabolism: 13, 9
- Beta-alanine metabolism: 12, 13
- Fatty acid elongation (odd-chain): 12, 9
- Fatty acid desaturation (even-chain): 12, 4
- Ether lipid metabolism: 12, 10
- Serotonin and melatonin biosynthesis: 12, 17
- Dietary fiber binding: 12, 0
- O-glycan metabolism: 11, 7
- Glycosphingolipid biosynthesis-lacto and neolacto series: 11, 7
- Heparan sulfate degradation: 11, 4
- Starch and sucrose metabolism: 10, 11
- Oxidative phosphorylation: 10, 55
- Carnitine shuttle (endoplasmic reticular): 10, 2
- Cholesterol biosynthesis 1 (Bloch pathway): 10, 5
- Ubiquinone synthesis: 10, 3
- Vitamin A metabolism: 9, 3
- ROS detoxification: 8, 4
- Vitamin B6 metabolism: 8, 10
- Sulfur metabolism: 7, 3
- C5-branched dibasic acid metabolism: 7, 4
- Cholesterol biosynthesis 3 (Kandustch-Russell pathway): 7, 2
- Beta oxidation of unsaturated fatty acids (n-7) (peroxisomal): 6, 4
- Androgen metabolism: 6, 8
- Glycosphingolipid biosynthesis-globo series: 6, 6
- Butanoate metabolism: 5, 13
- Protein modification: 5, 1
- Carnitine shuttle (peroxisomal): 5, 3
- Riboflavin metabolism: 5, 6
- Phenylalanine metabolism: 5, 2
- Lipoic acid metabolism: 4, 3
- Glycosphingolipid biosynthesis-ganglio series: 4, 4
- Glucocorticoid biosynthesis: 4, 1
- Biotin metabolism: 4, 0
- Thiamine metabolism: 4, 3
- Vitamin B12 metabolism: 4, 2
- Fatty acid desaturation (odd-chain): 2, 2
- Alkaloids biosynthesis: 2, 0
- Vitamin C metabolism: 2, 3
- Heme degradation: 2, 2
- Hippurate metabolism: 2, 0
- Beta oxidation of odd-chain fatty acids (peroxisomal): 1, 0
- Cholesterol biosynthesis 2: 1, 1
- Blood group biosynthesis: 1, 2
- Glyoxylate and dicarboxylate metabolism: 1, 3
- Urea cycle: 1, 0
- Vitamin B2 metabolism: 1, 1
- Triacylglycerol synthesis: 1, 0
- Pentose Phosphate Pathway: 1, 2

Biomass reaction Generic Human Biomass Reaction: 0.505626 alanine [cytosol] + 0.35926 arginine [cytosol] + 0.279425 asparagine [cytosol] + 0.352607 aspartate [cytosol] + 20.7045 ATP [cytosol] + 0.020401 cholesterol [cytosol] + 0.011658 CL pool [cytosol] + 0.039036 CTP [cytosol] + 0.046571 cysteine [cytosol] + 0.013183 dATP [nucleus] + 0.009442 dCTP [nucleus] + 0.009898 dGTP [nucleus] + 0.013091 dTTP [nucleus] + 0.275194 glucose-6-phosphate [cytosol] + 0.385872 glutamate [cytosol] + 0.325996 glutamine [cytosol] + 0.538891 glycine [cytosol] + 0.036117 GTP [cytosol] + 20.6508 H2O [cytosol] + 0.126406 histidine [cytosol] + 0.286078 isoleucine [cytosol] + 0.545544 leucine [cytosol] + 0.592114 lysine [cytosol] + 0.153018 methionine [cytosol] + 0.154463 PC-LD pool [cytosol] + 0.055374 PE-LD pool [cytosol] + 0.259466 phenylalanine [cytosol] + 0.023315 PI pool [cytosol] + 0.412484 proline [cytosol] + 0.005829 PS-LD pool [cytosol] + 0.392525 serine [cytosol] + 0.017486 SM pool [cytosol] + 0.31269 threonine [cytosol] + 0.013306 tryptophan [cytosol] + 0.159671 tyrosine [cytosol] + 0.053446 UTP [cytosol] + 0.352607 valine [cytosol] + 0.002914 PG-CL pool [cytosol] => 20.6508 ADP [cytosol] + 20.6508 H+ [cytosol] + 20.6508 Pi [cytosol] + biomass [cytosol]

Biomass reaction Biomass maintenance reaction without replication precursors: 0.50563 alanine + 0.35926 arginine + 0.27942 asparagine + 0.35261 aspartate + 20.7045 ATP + 0.020401 cholesterol + 0.011658 CL pool + 0.039036 CTP + 0.046571 cysteine + 0.27519 glucose-6-phosphate + 0.38587 glutamate + 0.326 glutamine + 0.53889 glycine + 0.036117 GTP + 20.6508 H2O + 0.12641 histidine + 0.28608 isoleucine + 0.54554 leucine + 0.59211 lysine + 0.15302 methionine + 0.15446 PC-LD pool + 0.055374 PE-LD pool + 0.25947 phenylalanine + 0.023315 PI pool + 0.41248 proline + 0.005829 PS-LD pool + 0.39253 serine + 0.017486 SM pool + 0.31269 threonine + 0.013306 tryptophan + 0.15967 tyrosine + 0.053446 UTP + 0.35261 valine + 0.002914 PG-CL pool => 20.6508 ADP + 20.6508 H+ + 20.6508 Pi + biomass